NPL6 (SGD:S000004697)
Organism: Saccharomyces cerevisiae S288C
Type: Gene Ontology causal activity model

Annotated activities:
- NPL6 acts in nucleosome disassembly [direct assay: PMID 16492771]
- NPL6 acts in transcription elongation by RNA polymerase II [direct assay: PMID 17081996]
- NPL6 acts in chromatin remodeling [direct assay: PMID 12183366]
Other statements:
- NPL6 (located in nucleus) [high throughput direct assay: PMID 14562095]
- NPL6 (part of RSC-type complex) [direct assay: PMID 14729968]